Organism: Escherichia coli K-12 MG1655
EC: 2.8.1.2
Location: Cytoplasm (Probable)
General function: Involved in thiosulfate sulfurtransferase activity
Specific function: Transfers a sulfur ion to cyanide or to other thiol compounds. Also has weak rhodanese activity (130-fold lower). Its participation in detoxification of cyanide may be small. May be involved in the enhancement of serine sensitivity

Reactions:
Cyanide + Thiosulfate => Thiocyanate + Sulfite + Hydrogen ion

Metabolites:
3-Mercaptopyruvic acid; Cyanide; Hydrogen cyanide; Hydrogen ion; Hydrogen sulfide; Pyruvic acid; Sulfite; Thiocyanate; Thiosulfate

Gene Ontology:
Function: catalytic activity; sulfurtransferase activity; thiosulfate sulfurtransferase activity; transferase activity; transferase activity, transferring sulfur-containing groups
Process: anion transport; establishment of localization; inorganic anion transport; ion transport; sulfate transport; transport

References:
PMID 9278503, PMID 11445076, PMID 7982894, PMID 16738553, PMID 9298646, PMID 14672665, PMID 9205837

Protein: 3-mercaptopyruvate sulfurtransferase (sseA, b2521, UniProt P31142); also called MST, Rhodanese-like protein